Causal activity model. Organism: Danio rerio.

1. activity of f3a [PMID 36449521]
   is causally upstream of or within regulation of blood coagulation [PMID 36449521]

2. activity of f3b [PMID 36449521]
   is causally upstream of or within regulation of blood coagulation [PMID 36449521]

Gene products: f3a, f3b

Model: Subfunctionalization of blood clot formation in venous vs arterial systems enabled by f3a and f3b Drer